Glutathione biosynthesis in Shewanella oneidensis (strain ATCC 700550 / JCM 31522 / CIP 106686 / LMG 19005 / NCIMB 14063 / MR-1)

Class: Sulfur metabolism

Sub-pathway: glutathione from L-cysteine and L-glutamate
Step 1 of 2: Glutamate--cysteine ligase, gene gshA (SO_3559), UniProt Q8EBF9, EC 6.3.2.2
  L-cysteine + L-glutamate + ATP = gamma-L-glutamyl-L-cysteine + ADP + phosphate + H(+) [RHEA:13285]
  Evidence for the pathway: by sequence model
Step 2 of 2: Glutathione synthetase, gene gshB (SO_0831), UniProt Q8EIK8, EC 6.3.2.3
  gamma-L-glutamyl-L-cysteine + glycine + ATP = glutathione + ADP + phosphate + H(+) [RHEA:13557]
  Cofactors: Mg(2+), Mn(2+)
  Evidence for the pathway: by sequence model
